# FDXR, ferredoxin reductase (Homo sapiens)

Lipid-related gene in the LIPID MAPS Proteome Database (LMP006768). Gene ID 2232. UniProt P22570.

Synonyms: ADXR
Alternate names: NADPH:adrenodoxin oxidoreductase, mitochondrial; AR; adrenodoxin reductase; adrenodoxin-NADP(+) reductase; ferredoxin--NADP(+) reductase
Map Location: 17q25.1
EC Number: 1.18.1.6
Summary: This gene encodes a mitochondrial flavoprotein that initiates electron transport for cytochromes P450 receiving electrons from NADPH. Multiple alternatively spliced transcript variants have been found for this gene. [provided by RefSeq, Apr 2012]
Catalytic Activity: 2 reduced adrenodoxin + NADP(+) = 2 oxidized adrenodoxin + NADPH.
Cofactor: Name=FAD; Xref=ChEBI
Function: Serves as the first electron transfer protein in all the mitochondrial P450 systems. Including cholesterol side chain cleavage in all steroidogenic tissues, steroid 11-beta hydroxylation in the adrenal cortex, 25-OH-vitamin D3-24 hydroxylation in the kidney, and sterol C-27 hydroxylation in the liver.
Pathway: Steroid metabolism; cholesterol metabolism.
Similarity: Belongs to the ferredoxin--NADP reductase type 1 family.
Subcellular Location: Mitochondrion matrix.
Subunit: Monomer. Interacts directly with FDX1.
Reactome pathways: Electron transport from NADPH to Ferredoxin; Metabolism; Mitochondrial iron-sulfur cluster biogenesis
GO function: NADPH binding (IEA); NADPH-adrenodoxin reductase activity (IEA); ferredoxin-NADP+ reductase activity (TAS)
GO process: NADPH oxidation (IEA); cholesterol metabolic process (IEA); generation of precursor metabolites and energy (TAS); oxidation-reduction process (TAS); small molecule metabolic process (TAS); steroid biosynthetic process (TAS)
GO component: mitochondrial inner membrane (IEA); mitochondrial matrix (TAS); mitochondrion (IDA)
Domains: Adrenodoxin-NADP+ reductase; NAD(P)-binding domain